Organism: Homo sapiens
Source: HGNC, mainclass

Members (7):
- VAMP1, VAMP2, VAMP3, VAMP4, VAMP5, VAMP7, VAMP8

Category: Vesicle associated membrane proteins